MNXR106111: Resistance-Nodulation-Cell Division (RND)

Reaction: hydrogencarbonate [side 1] + 3,3',5'-triiodo-L-thyronine [side 2] + S-glutathionyl-ethacrynic-acid [side 1] = hydrogencarbonate [side 2] + 3,3',5'-triiodo-L-thyronine [side 1] + S-glutathionyl-ethacrynic-acid [side 2]
Mass and charge balanced. Transport between compartments.
EC numbers: 2.A.60.1.14

The same reaction in each source database:
- BiGG r2214 (Resistance-Nodulation-Cell Division (RND)): Bicarbonate [extracellular] + Reverse-triiodthyronine [cytosol] + S-glutathionyl-ethacrynic-acid [extracellular] = Bicarbonate [cytosol] + Reverse-triiodthyronine [extracellular] + S-glutathionyl-ethacrynic-acid [cytosol]
